Cytochrome P-450 Enzyme Inhibitors
Homo sapiens, Comparative Toxicogenomics Database, MeSH D065607

Cytochrome P-450 Enzyme Inhibitors analog results in decreased activity of protein:
- CYP17A1, CYP21A2 (PMID 17194026)
